MNXR163332: Pcholpf160181tg

Reaction: Phosphatidyl choline(plasmodium,C16:0,C18:1) [side 1] = Phosphatidyl choline(plasmodium,C16:0,C18:1) [side 2]
Mass and charge balanced. Transport between compartments.

The same reaction in each source database:
- BiGG pchol_pf_16_0_18_1tg (Pcholpf160181tg): Phosphatidyl choline(plasmodium,C16:0,C18:1) [Golgi] = Phosphatidyl choline(plasmodium,C16:0,C18:1) [cytosol]
